MNXR147266: 1-acylglycerol acylhydrolase

Reaction: 1-Acylglycerol (MNXM733607) + H2O (WATER) = Fatty acid (MNXM739606) + glycerol (MNXM89612)
Not balanced or not checked.
EC numbers: 3.1.1.23 (acylglycerol lipase)

The same reaction in each source database:
- KEGG R01351 (1-acylglycerol acylhydrolase): 1-Acylglycerol + H2O <=> Glycerol + Fatty acid
